pyruvate fermentation to butanol II (engineered) (MetaCyc pathway; reactions matched in BKMS-react)

- acetaldehyde dehydrogenase (acetylating) (EC 1.2.1.10) [Escherichia coli K-12 mhpF, adhE, eutE]; butanal dehydrogenase (EC 1.2.1.57); succinate-semialdehyde dehydrogenase (acylating) (EC 1.2.1.76): butanal + CoA + NADP+ = butanoyl-CoA + NADPH + H+
   note: NAD+ (see R01172); natural substrates
   ids: KEGG R01173; MetaCyc BUTANAL-DEHYDROGENASE-RXN; SABIO-RK 1410; BRENDA BR1123
- acetaldehyde dehydrogenase (acetylating) (EC 1.2.1.10) [Escherichia coli K-12 mhpF, adhE, eutE]; hexadecanal dehydrogenase (acylating) (EC 1.2.1.42); butanal dehydrogenase (EC 1.2.1.57); propanal dehydrogenase (CoA-propanoylating) (EC 1.2.1.87): butanal + CoA + NAD+ = butanoyl-CoA + NADH + H+
   note: NADP+ (ec 1.2.1.57, see R01173); natural substrates
   ids: KEGG R01172; MetaCyc BUTANAL-DEHYDROGENASE-RXN_WOP; SABIO-RK 1409; BRENDA BR1123_WOP
-  (EC 1.1.1); alcohol dehydrogenase (EC 1.1.1.1) [Homo sapiens ADH1A, ADH1B, ADH1C, ADH6, ADH7, ADH5; Mus musculus Adh1, Adh7, Adh5; Saccharomyces cerevisiae S288C ADH1, ADH2, ADH3, ADH4, ADH5, SFA1; Escherichia coli K-12 yiaY, adhE, adhP, eutG, frmA; Arabidopsis thaliana ADH1, At1g22430, At1g22440, At1g32780, At1g64710, At4g22110, At5g24760, At5g42250, ADH2]; L-threonine 3-dehydrogenase (EC 1.1.1.103) [Mus musculus Tdh; Escherichia coli K-12 yiaY, tdh; Bacillus subtilis subsp. subtilis str. 168 tdh]; all-trans-retinol dehydrogenase (NAD+) (EC 1.1.1.105) [Homo sapiens ADH1B, ADH4, ADH7, HSD17B13, DHRS9, DHRS7C, HSD17B6, RDH16, SDR16C5; Mus musculus Adh4, Adh7, Hsd17b13, Dhrs9, Dhrs7c, Hsd17b6, Rdh16, Rdh7, Sdr16c5]; long-chain-alcohol dehydrogenase (EC 1.1.1.192); alcohol dehydrogenase (NADP+) (EC 1.1.1.2) [Homo sapiens AKR1A1, AKR7A3; Mus musculus Akr1a1; Saccharomyces cerevisiae S288C ADH6, ADH7, YPR1; Escherichia coli K-12 ahr, dkgA, dkgB, gpr, yahK, yeaE, yqhD]; 1,3-propanediol dehydrogenase (EC 1.1.1.202); aldose reductase (EC 1.1.1.21) [Homo sapiens AKR1B1; Mus musculus Akr1b7, Akr1b8, Akr1b1; Saccharomyces cerevisiae S288C GRE3]; methanol dehydrogenase (EC 1.1.1.244); cyclohexanol dehydrogenase (EC 1.1.1.245); 3-methylbutanal reductase (EC 1.1.1.265) [Saccharomyces cerevisiae S288C GRE2]; S-(hydroxymethyl)mycothiol dehydrogenase (EC 1.1.1.306); glycerol dehydrogenase (EC 1.1.1.6) [Escherichia coli K-12 gldA]; alcohol dehydrogenase [NAD(P)+] (EC 1.1.1.71) [Homo sapiens CBR1; Mus musculus Cbr1]; octanol dehydrogenase (EC 1.1.1.73); (S,S)-butanediol dehydrogenase (EC 1.1.1.76); (R)-specific secondary alcohol dehydrogenase (NADH) (EC 1.1.1.B4): butanal + NADH + H+ = butanol + NAD+
   note: NADPH (see R03545); natural substrates
   ids: KEGG R03544; MetaCyc RXN-161; SABIO-RK 3328; BRENDA BS165070_WOP
- acetyl-CoA C-myristoyltransferase (EC 2.3.1.155) [Homo sapiens SCP2, ACAA1; Mus musculus Scp2, Acaa1a, Acaa1b]; acetyl-CoA C-acyltransferase (EC 2.3.1.16) [Homo sapiens HADHB, SCP2, ACAA1, ACAA2; Mus musculus Hadhb, Scp2, Acaa1a, Acaa1b, Acaa2; Saccharomyces cerevisiae S288C POT1; Escherichia coli K-12 fadA, fadI; Arabidopsis thaliana KAT1, PED1, KAT5; Bacillus subtilis subsp. subtilis str. 168 fadA]; [acyl-carrier-protein] S-acetyltransferase (EC 2.3.1.38) [Homo sapiens FASN; Mus musculus Fasn; Saccharomyces cerevisiae S288C FAS1]; acetyl-CoA C-acetyltransferase (EC 2.3.1.9) [Homo sapiens ACAT2, ACAA1, ACAT1, ACAA2; Mus musculus Acat2, Acaa1a, Acaa1b, Acat1, Acaa2; Saccharomyces cerevisiae S288C ERG10; Escherichia coli K-12 atoB, yqeF; Arabidopsis thaliana ACCT1, ACCT2; Bacillus subtilis subsp. subtilis str. 168 mmgA]; hydroxymethylglutaryl-CoA reductase (NADPH) (EC 1.1.1.34) [Homo sapiens HMGCR; Mus musculus Hmgcr; Saccharomyces cerevisiae S288C HMG1, HMG2; Arabidopsis thaliana HMG1, HMG2]: 2 acetyl-CoA = CoA + acetoacetyl-CoA
   note: natural substrates
   ids: KEGG R00238; MetaCyc ACETYL-COA-ACETYLTRANSFER-RXN; SABIO-RK 531; BRENDA BR44092
- 3-hydroxypropionyl-CoA dehydratase (EC 4.2.1.116); short-chain-enoyl-CoA hydratase (EC 4.2.1.150); enoyl-CoA hydratase (EC 4.2.1.17) [Homo sapiens HADHA, ECHS1, EHHADH; Mus musculus Hadha, Echs1, Ehhadh; Escherichia coli K-12 fadB, fadJ, paaF; Arabidopsis thaliana AIM1, ECHIA, At4g16800, MFP2; Bacillus subtilis subsp. subtilis str. 168 fadB]; medium-chain acyl-CoA dehydrogenase (EC 1.3.8.7) [Homo sapiens ACAD9, ACADL, ACADM; Mus musculus Acad9, Acadl, Acadm; Escherichia coli K-12 fadE]: a short-chain (3S)-3-hydroxyacyl-CoA = a short-chain trans-2-enoyl-CoA + H2O
   note: natural substrates
   ids: KEGG R03026; MetaCyc RXN-11667,RXN-15014; SABIO-RK 2876; BRENDA BR51003
- 3-hydroxybutyryl-CoA dehydrogenase (EC 1.1.1.157) [Bacillus subtilis subsp. subtilis str. 168 mmgB]; 3-hydroxy-2-methylbutyryl-CoA dehydrogenase (EC 1.1.1.178) [Homo sapiens HSD17B10; Mus musculus Hsd17b10]; 3-hydroxyacyl-CoA dehydrogenase (EC 1.1.1.35) [Homo sapiens EHHADH, HSD17B10, HADH; Mus musculus Ehhadh, Hsd17b10, Hadh; Escherichia coli K-12 fadB, fadJ; Arabidopsis thaliana AIM1, MFP2; Bacillus subtilis subsp. subtilis str. 168 fadN]; acetoacetyl-CoA reductase (EC 1.1.1.36): (S)-3-hydroxybutyryl-CoA + NAD+ = acetoacetyl-CoA + NADH
   note: natural substrates
   ids: KEGG R01975; MetaCyc RXN-11662; SABIO-RK 2018; BRENDA BS188053
- trans-2-enoyl-CoA reductase (NAD+) (EC 1.3.1.44); enoyl-[acyl-carrier-protein] reductase (NADH) (EC 1.3.1.9) [Saccharomyces cerevisiae S288C FAS1; Escherichia coli K-12 fabI; Arabidopsis thaliana MOD1; Bacillus subtilis subsp. subtilis str. 168 fabI]: crotonyl-CoA + NADH = butyryl-CoA + NAD+
   note: The enzyme from Euglena gracilis acts on crotonoyl-CoA and, more slowly, on trans-hex-2-enoyl-CoA and trans-oct-2-enoyl-CoA.; natural substrates
   ids: KEGG R01171; MetaCyc RXN-12558; SABIO-RK 1408; BRENDA BS258558
Gene names in square brackets are Swiss-Prot proteins with that EC number.